Protein: RYR2 (ryanodine receptor 2)
Species: Homo sapiens
Database: PhosphoSitePlus regulatory sites
Protein type: Channel, ligand-gated; Membrane protein, integral; Membrane protein, multi-pass; Transporter; Transporter, ion channel
UniProt: Q92736

Modified sites with a known effect (3):
- S2031 phosphorylation: TIRGRLLsLVEKVTY | function: activity, induced | note: regulation of Ca2+ release termination, rapid pacing-induced Ca2+ alternans, Ca2+ transient recovery. | PMID 36583384
- S2808 phosphorylation: YNRTRRIsQTSQVSV | function: activity, induced | PMID 30571258; 35885069
- S2814 phosphorylation: ISQTSQVsVDAAHGY | function: activity, induced | process: signaling pathway regulation | note: induces CAMKKB-AMPK pathway; release of Ca2+ in KI cardiomycetes; increased leak load relationship, enhanced Ca buffering and regulates Ca handling | PMID 22304913; 29760186; 30571258
